Compound: Malvidin 3-O-glucoside
KEGG compound C12140
Also called: Enin; Malvidin-3-glucoside

Properties:
- Formula: C23H25O12
- Exact mass: 493.1346
- Mol weight: 493.44

Reactions:
- Delphinidin 3-O-glucoside <=> Malvidin 3-O-glucoside (R06550)

Pathways:
- Anthocyanin biosynthesis (map00942)

Classification:
- Lipids > PK  Polyketides > PK12 Flavonoids > PK1201 Anthocyanidins
- Phytochemical compounds > Flavonoids > Flavonoids > Anthocyanidins and anthocyanins
- Glycosides > O-glycosides > Anthocyanin glycosides > Glycosylated delphinidin
- Dietary phytochemicals [br08012.html] > Flavonoids

Cross-references:
- CAS: 18470-06-9
- PubChem: 14287
- ChEBI: 31799
- LIPIDMAPS: LMPK12010372
- KNApSAcK: C00039728
- NIKKAJI: J220.342A
